Reaction: 3 Hydroxyphenyldecanoyl CoA (MNXM1092454) = Phenyl deca 2 enoyl CoA (MNXM1093833) + H2O (WATER)
Not balanced or not checked.

The same reaction in each source database:
- BiGG: H2O H2O + Phenyl deca 2 enoyl CoA = 3 Hydroxyphenyldecanoyl CoA

Names: 3 hydroxyacyl Coa dehydratase 3R 3 hydroxyphenyldecanoyl CoA

Source identifiers: BiGG RECOAH11
MetaNetX MNXR162519
